Text mining of the figure suggests these Homo sapiens genes: CDC25C, CDC25A, CDK1, CDC25B

Caption: A: A yeast bud grows first in a particular direction (polar growth) and eventually switches to growth in all directions (isotropic growth). B: The Rho1 signaling pathway starts with inactive Rho1 flowing into the bud attached to membrane vesicles. Rho1 is then activated and binds to Pkc1, forming an upstream system. The downstream system describes the activation of the PP2A/Zds1 dimer leading up to the modification of cell cycle regulatory protein Cdk1. Multiple intermediate feedback loops are shown to allow for robust hysteretic and switch-like behavior.
Paper: Compact Modeling of Allosteric Multisite Proteins: Application to a Cell Size Checkpoint. Germán Enciso, et al. PLoS Comput Biol. 2014 Feb;10(2):e1003443. PMC3916233, F1
Pathway figure: Compact Modeling of Allosteric Multisite Proteins: Application to a Cell Size Checkpoint
